CHD2
Organism: Homo sapiens
Identifier: O14647
Protein name: ATP-dependent chromatin remodeler CHD2

Regulation collected from pathway and interaction resources:
PARP1 (Poly [ADP-ribose] polymerase 1) activates CHD2 [SIGNOR; PMID 26895424]
AR (Androgen receptor) regulates transcription of CHD2 [HTRIdb; PMID 20610535]
FOXP3 (Forkhead box protein P3) regulates transcription of CHD2 [HTRIdb; PMID 20554955]
TP73 (Tumor protein p73) regulates transcription of CHD2 [HTRIdb; PMID 21245298]

Intercellular roles and location: intracellular